# TCP11 regulon

Organism: Arabidopsis thaliana
Source: AGRIS AtRegNet

Repressed targets (1):
- CCA1 (AT2G46830), circadian clock associated 1: direct, PMID 19286557

Regulator gene: AT5G08330, TCP family transcription factor
